C8orf44
Organism: Homo sapiens
Identifier: Q96CB5
Protein name: Putative uncharacterized protein C8orf44

Regulation collected from pathway and interaction resources:
AR (Androgen receptor) regulates transcription of C8orf44 [HTRIdb; PMID 20610535]
FOXP3 (Forkhead box protein P3) regulates transcription of C8orf44 [HTRIdb; PMID 20554955]